RAP1GAP2 (Homo sapiens): relations recorded in PhosphoSitePlus

RAP1GAP2 has its phosphorylation controlled by PRKACA [PMID 15632203, 17494752, 18039662, 22115753, 22234696, 27251275]; PRKG1 [PMID 15632203, 17494752, 18039662, 22115753, 22234696, 27251275].